The Pleurotolysin Pore-forming (Pleurotolysin) Family (TC 1.C.97)
============================================================

Transporter Classification Database family. Class 1: Channels/Pores; subclass 1.C: Pore-Forming Toxins (Proteins and Peptides). Superfamily: Pleurotolysin Superfamily. 21 transport systems.

1.C.97.1.1  Pleurotolysin A/B pore-forming toxin. Pleurotolysin A (PlyA; also called ostreolysin A, OlyA) binds first in a sphingomyelin-dependent process; Pleurotolysin B (PlyS) binds to A in the membrane and inserts (Kondos et al., 2011). The binary cytolytic pore-forming complex forms non-selective ion conducting pores of variable size (Schlumberger et al. 2013) to promote fruiting (Ota et al. 2014). Conformational changes accompanying pore formation have been reported (Lukoyanova et al. 2015). In these systems, the aegerolysin-like proteins provide the membrane cholesterol/sphingomyelin selectivity and recruit oligomerised pleurotolysin B molecules, to create a membrane-inserted pore complex. The resulting protein structure has been imaged with electron microscopy, and it has a 13-meric rosette-like structure, with a central lumen that is ~4-5 nm in diameter. The opened transmembrane pore is non-selectively permeable for ions and smaller neutral solutes, and is a cause of cytolysis of a colloid-osmotic type (Ota et al. 2014). Ostreolysin A6 (OlyA6) is a protein produced by the oyster mushroom (Pleurotus ostreatus). It binds to membrane sphingomyelin/cholesterol domains, and together with its protein partner, pleurotolysin B (PlyB), it forms 13-meric transmembrane pore complexes. OlyA6 binds 1000 times more strongly to the insect-specific membrane sphingolipid, ceramide phosphoethanolamine (CPE). In concert with PlyB, OlyA6 has potent and selective insecticidal activity against the western corn rootworm. Milijaš Jotić et al. 2021 analysed the histological alterations of the midgut wall columnar epithelium of western corn rootworm larvae fed with OlyA6/PlyB, which showed vacuolisation of the cell cytoplasm, swelling of the apical cell surface into the gut lumen, and delamination of the basal lamina underlying the epithelium. Cryo-EM was used to explore the membrane interactions of the OlyA6/PlyB complex using lipid vesicles composed of artificial lipids containing CPE, and western corn rootworm brush border membrane vesicles. Multimeric transmembrane pores were formed in both vesicle preparations, similar to those described for sphingomyelin/cholesterol membranes. Thus, the molecular mechanism of insecticidal action of OlyA6/PlyB arises from specific interactions of OlyA6 with CPE, and the consequent formation of transmembrane pores in the insect midgut (Milijaš Jotić et al. 2021).
  Example: Pleurotolysin A/B of Pleurotus ostreatus Pleurotolysin A (138aas) (Q8X1M9) Pleurotolysin B precursor (Q5W9E8) [Mushrooms]
  Substrates: ion, molecule
  Proteins: Q8X1M9 - Pleurotolysin A - Pleurotus ostreatus (Oyster mushroom); Q5W9E8 - Pleurotolysin B - Pleurotus ostreatus (Oyster mushroom)
  Structures: 4OEJ, 4OV8, 4V2T, 4V3A, 4V3M, 4V3N, 4OEB
  PMIDs: 15245918
  Pfam: PF06355, PF01823

1.C.97.1.2  Pleurotolysin B
  Example: Fungi (Mushrooms)
  Substrates: molecule
  Proteins: D0FZZ2 - Erylysin A - Pleurotus eryngii (Boletus of the steppes); D0FZZ3 - Erylysin B - Pleurotus eryngii (Boletus of the steppes)
  Pfam: PF06355, PF01823

1.C.97.1.3  MACPF protein homologue of Erylysin B
  Example: MACPF protein of Dictyostelium discoideum (Q54I05) [Slime Molds]
  Substrates: molecule
  Protein: DDB_G0289093 (Q54I05) - Putative uncharacterized protein - Dictyostelium discoideum (Slime mold)
  PMIDs: 15875012
  Pfam: PF01823

1.C.97.1.4  Hypothetical protein homologous to Erylysin B of 924aas with a MACPF domain.
  Example: Hypothetical protein of Chaetomium globosum (Q2GRU1) [Fungi]
  Substrates: molecule
  Protein: Q2GRU1 - Putative uncharacterized protein - Chaetomium globosum (Soil fungus) - 2 TMS
  Pfam: PF01823

1.C.97.1.5  Uncharacterized protein of 557 aas
  Example: UP of Aspergillus oryzae [Fungi]
  Protein: Q2TXD5 - Predicted protein - Aspergillus oryzae (strain ATCC 42149 / RIB 40) (Yellow koji mold)

1.C.97.1.6  Uncharacterized protein homologous to Erylysin B (892aas) Residues 85-337aas of Erylysin B align with residues 242-477 of the Chlorobium sequence.
  Example: Hypothetical protein of Chlorobium limicola (B3EDT0) [Bacteria]
  Substrates: molecule
  Protein: B3EDT0 - Putative uncharacterized protein - Chlorobium limicola (strain DSM 245 / NBRC 103803)
  Pfam: PF01823

1.C.97.1.7  Uncharacterized protein of 1165 aas
  Example: UP of Tistrella mobilis [Proteobacteria]
  Protein: I3TU70 - Uncharacterized protein - Tistrella mobilis (strain KA081020-065) - 1 TMS

1.C.97.1.8  Uncharacterized protein of 800 aas with an N-terminal 280 aa soluble PQ-rich domain that shows similarity with TC# 1.B.27.1.9 and a C-terminal domain rich in predicted β-structure that shows similarity to Pleurotolysin snf its homologues.
  Example: UP of Hypocrea virens (Gliocladium virens) (Trichoderma virens) [Fungi]
  Substrates: molecule
  Protein: G9MJ85 - Uncharacterized protein - Hypocrea virens (strain Gv29-8 / FGSC 10586) (Gliocladium virens)

1.C.97.1.9  Uncharacterized protein of 668 aas
  Example: UP of Piriformospora indica [Fungi]
  Protein: G4TKL4 - Uncharacterized protein - Piriformospora indica (strain DSM 11827) - 1 TMS

1.C.97.2.1  Putative hemolysin of 224 aas
  Example: Putative hemolysin of Ajellomyces dermatitidis (Blastomyces dermatitidis) [Fungi]
  Substrates: molecule
  Protein: F2TLE2 - Putative uncharacterized protein - Ajellomyces dermatitidis (strain ATCC 18188 / CBS 674.68)

1.C.97.2.2  Uncharacterized protein of 282 aas
  Example: UP of Coccidioides posadasii (Valley fever fungus) [Fungi]
  Protein: E9D534 - Putative uncharacterized protein - Coccidioides posadasii (strain RMSCC 757 / Silveira) (Valley fever fungus)

1.C.97.2.3  Uncharacterized protein of 244 aas
  Example: UP of Ajellomyces capsulatus (Darling's disease fungus) (Histoplasma capsulatum) [Fungi]
  Protein: A6R8L8 - Predicted protein - Ajellomyces capsulatus (strain NAm1 / WU24) (Darling's disease fungus)

1.C.97.2.4  Uncharacterized protein of 190 aas
  Example: UP of Cyphellophora europaea [Fungi]
  Protein: W2RUH6 - Uncharacterized protein - Cyphellophora europaea CBS 101466

1.C.97.3.1  Hemolysin of 198 aas
  Example: Hemolysin of Neurospora crassa [Fungi]
  Substrates: molecule
  Protein: NCU03475 (Q1K511) - Hemolysin - Neurospora crassa (strain ATCC 24698 / 74-OR23-1A / CBS 708.71 / DSM 1257 / FGSC 987) - 1 TMS

1.C.97.3.2  Pore-forming ostreolysin (Berne et al., 2005). 97% identical to Erylysin A (1.C.97.1.2).
  Example: Ostreolysin of Pleurotus osteatus (P83467) [Fungi]
  Substrates: molecule
  Protein: OlyA6 (P83467) - Ostreolysin A6 - Pleurotus ostreatus (Oyster mushroom) (Agaricus ostreatus)
  Structures: 6MYI, 6MYJ, 6MYK
  PMIDs: 12020804
  Pfam: PF06355

1.C.97.3.3  Aegerolysin (135aas) (Homologous to Pleurotolysin A). Aegerolysin-like proteins provide the membrane cholesterol/sphingomyelin selectivity and recruit oligomerized pleurotolysin B molecules to create a membrane-inserted pore complex (Ota et al. 2014).
  Example: Aegerolysin of Spirosoma linguale (D2QTE8) [Bacteria]
  Substrates: sphingomyelin d18:1, cholesterol
  Protein: D2QTE8 - Aegerolysin - Spirosoma linguale (strain ATCC 33905 / DSM 74 / LMG 10896)
  Pfam: PF06355

1.C.97.3.4  Aegerolysin (121aas) (Homologous to Pleurotolysin A)
  Example: Aegerolysin of Pseudomonas aeruginosa (A6UXQ8) [Bacteria]
  Substrates: molecule
  Protein: A6UXQ8 - Aegerolysin superfamily - Pseudomonas aeruginosa (strain PA7)
  Pfam: PF06355

1.C.97.3.5  Putative hemolysin of 140 aas
  Example: Hemolysin of Penicillium oxalicum (Penicillium decumbens) [Fungi]
  Substrates: molecule
  Protein: S8AWM9 - Uncharacterized protein - Penicillium oxalicum (strain 114-2 / CGMCC 5302)

1.C.97.3.6  Putative hemolysin of 199 aas
  Example: Putative hemolysin of Ajellomyces capsulatus (Darling's disease fungus) (Histoplasma capsulatum) [Fungi]
  Substrates: molecule
  Protein: C0NGB1 - Predicted protein - Ajellomyces capsulatus (strain G186AR / H82 / ATCC MYA-2454 / RMSCC 2432) (Darling's disease fungus) - 1 TMS

1.C.97.3.7  Putative hemolysin of 222 aas
  Example: Putative hemolysin of Trichoplusia ni ascovirus 2c [Viruses]
  Substrates: molecule
  Protein: Q06VQ2 - Putative uncharacterized protein - Trichoplusia ni ascovirus 2c (TnAV-2c) - 1 TMS

1.C.97.3.8  Putative hemolysin of 204 aas
  Example: Putative hemolysin of Selaginella moellendorffii (Spikemoss) [Plants]
  Substrates: molecule
  Protein: D8T5U4 - Putative uncharacterized protein - Selaginella moellendorffii (Spikemoss)